acetyl-CoA:L-lysine N6-acetyltransferase
KEGG reaction R00454

[Equation]
L-Lysine + Acetyl-CoA <=> N6-Acetyl-L-lysine + CoA

[Compounds]
  CoA (C00010, C21H36N7O16P3S)
  Acetyl-CoA (C00024, C23H38N7O17P3S)
  L-Lysine (C00047, C6H14N2O2)
  N6-Acetyl-L-lysine (C02727, C8H16N2O3)

[Substrate-product pairs]
  CoA / Acetyl-CoA (RC00004)
  L-Lysine / N6-Acetyl-L-lysine (RC00096)

[Pathways]
  Lysine degradation (map00310)
  Metabolic pathways (map01100)

[Enzymes]
  acetyl-CoA:lysine N6-acetyltransferase (EC 2.3.1.306)

[Orthologs]
  acetyl-CoA:lysine N6-acetyltransferase (LYC1, K18854)

[Cross-references]
  RHEA: 69479
